Fibrinolytic system
KEGG network element N01518, Homo sapiens
Type: Reference

## Definition
PLG -- (PLAU,PLAT) -> Plasmin

## Steps
1. PLG is converted or moved to Plasmin by (PLAU,PLAT).

## Metabolites
Plasmin (C00471)

## Genes
PLG; plasminogen (GeneID 5340)
PLAU; plasminogen activator, urokinase (GeneID 5328)
PLAT; plasminogen activator, tissue type (GeneID 5327)

## Network maps
Coagulation cascade (nt06514)

## Pathways
Complement and coagulation cascades (hsa04610)

## References
Yaron JR et al. Fibrinolytic Serine Proteases, Therapeutic Serpins and Inflammation: Fire Dancers and Firestorms. Front Cardiovasc Med 8:648947 (2021) doi:10.3389/fcvm.2021.648947
